Reaction: 2 NADH + UDP-2-acetamido-2-deoxy-alpha-D-galacturonate + 3 H(+) = UDP-N-acetyl-alpha-D-galactosamine + 2 NAD(+) + H2O
Mass and charge balanced.
Compounds:
- NADH (MNXM10; chebi:57945), C21H27N7O14P2, charge -2, SMILES NC(=O)C1=CN([C@@H]2O[C@H](COP(=O)([O-])OP(=O)([O-])OC[C@H]3O[C@@H](N4C=NC5=C4N=CN=C5N)[C@H](O)[C@@H]3O)[C@@H](O)[C@H]2O)C=CC1
- UDP-2-acetamido-2-deoxy-alpha-D-galacturonate (MNXM114385; chebi:231899), C17H22N3O18P2, charge -3, SMILES CC(=O)N[C@H]1[C@@H](OP(=O)([O-])OP(=O)([O-])OC[C@H]2O[C@@H](N3C=CC(=O)NC3=O)[C@H](O)[C@@H]2O)O[C@H](C(=O)[O-])[C@H](O)[C@@H]1O
- H(+) (MNXM1; mnx:PROTON), H, charge 1, SMILES [H+]
- UDP-N-acetyl-alpha-D-galactosamine (MNXM1100890; chebi:67138), C17H25N3O17P2, charge -2, SMILES CC(=O)N[C@H]1[C@@H](OP(=O)([O-])OP(=O)([O-])OC[C@H]2O[C@@H](N3C=CC(=O)NC3=O)[C@H](O)[C@@H]2O)O[C@H](CO)[C@H](O)[C@@H]1O
- NAD(+) (MNXM8; chebi:57540), C21H26N7O14P2, charge -1, SMILES NC(=O)C1=CC=C[N+]([C@@H]2O[C@H](COP(=O)([O-])OP(=O)([O-])OC[C@H]3O[C@@H](N4C=NC5=C4N=CN=C5N)[C@H](O)[C@@H]3O)[C@@H](O)[C@H]2O)=C1
- H2O (WATER; mnx:WATER), H2O, charge 0, SMILES [H]O[H]

The same reaction in each source database:
- KEGG: UDP-N-acetyl-D-galactosamine + 2 NAD+ + H2O <=> UDP-N-acetyl-D-galactosaminuronic acid + 2 NADH + 2 H+
- ModelSEED: H2O + 2 NAD + UDP-N-acetyl-D-galactosamine = 2 NADH + 3 H+ + UDP-N-acetyl-D-galactosaminuronic acid

Names: R06894; UDP-N-acetyl-D-galactosamine dehydrogenase
EC numbers: 1.1.1.-
Source identifiers: KEGG R06894, ModelSEED rxn04703
MetaNetX MNXR149712
